Pathway analysis result showing 18 differentially expressed proteins following 50% PH can be sorted into the c-myc pathway
Proteomic analysis of regenerating mouse liver following 50% partial hepatectomy. Hongcui Cao, et al. Proteome Sci. 2009;7:48-48. PMC2813229, F4

Pathway analysis result showing 18 differentially expressed proteins following 50% PH can be sorted into the c-myc pathway. There are 18 root nodes in the sub-network shown, of which ACAA2, ALDH2, ACOX1, GSTP1, ACADM, ASS1(ASSY) are up-regulated and VDAC1, MGST, RPL11, ALDX, RPS5 are "newly-induced" in response to 50% PH; ACTG1(Actin cytoplasmic 2), HSPA8(HSC70), CAT(catalase) are down-regulated and FAH(FAAA), NDUFS3, RPS10, eEF1A2 are below detection limit. These root nodes are connected to c-Myc directly or indirectly, and their expression levels or activities can be regulated by c-Myc, and some of them (such as RPL11) can regulate c-Myc activity in a feedback manner. Legend describing symbols in the network can be found in Additional file .

Candidate Homo sapiens genes, from OCR of the figure and alias matching: ACADM, NDUFS3, PML, PROX1
Candidate Mus musculus genes, from OCR of the figure and alias matching: Acadm, Ndufs3, Pml, Prox1
